ABCG8
Organism: Homo sapiens
Identifier: Q9H221
Protein name: ATP-binding cassette sub-family G member 8

Regulation collected from pathway and interaction resources:
HNF4A (Hepatocyte nuclear factor 4-alpha) represses transcription of ABCG8 [ExTRI, PAZAR, SIGNOR, TRRUST, DoRothEA confidence A; PMID 17403900, 21123766]
NR5A2 (Nuclear receptor subfamily 5 group A member 2) induces transcription of ABCG8 [ExTRI, NTNU.Curated, TRRUST, DoRothEA confidence D; PMID 15121760]
SREBF2 (Sterol regulatory element-binding protein 2) represses transcription of ABCG8 [SIGNOR, TRRUST, DoRothEA confidence D; PMID 21123766]
Binding partners, no direction known: ABCG5 [DIP, HINT, HPRD, IntAct, SPIKE; PMID 27144356, 16870176, 34404721, 35988751, 12208867]

Intercellular roles and location: intracellular, plasma membrane, transmembrane, transporter